Rex - Clostridia-2
Clostridia-2, RegPrecise 3

Biological process: Energy metabolism
Effector: NADH
Regulator family: Rex
Regulator type: Transcription factor
Regulation mode: repressor
Genomes: Clostridium difficile 630 (23 genes); Clostridium bartlettii DSM 16795 (19 genes); Clostridium hiranonis DSM 13275 (6 genes)
Most common sites: ATGATAAAAAAATAACAA, TTGATAAATTATTAACAT, TTGTTAAAAAAATAATTT, TTGTTAATTAAATCATAA, ATGTTAATTTAATAACAA, TTGTTAATTTAATAACGA

Regulated gene orthologs, most conserved first:
- rex (Redox-sensitive transcriptional regulator Rex): 3 of 3 genomes (CD0171, CLOBAR_00711, CLOHIR_00042)
- adhE (Alcohol dehydrogenase (EC 1.1.1.1), Fe-dependent; Acetaldehyde dehydrogenase (EC 1.2.1.10)): 3 of 3 genomes (CD2966, CLOBAR_00502, CLOHIR_00687)
- PF09861 (Protein of unknown function DUF2088): 2 of 3 genomes (CD1170, CLOBAR_02281)
- etfB (Electron transfer flavoprotein beta-subunit): 2 of 3 genomes (CD1171, CLOBAR_02280)
- etfA (Electron transfer flavoprotein alpha-subunit): 2 of 3 genomes (CD1172, CLOBAR_02278)
- glcD (Glycolate oxidase (EC 1.1.99.14), FAD/FMN-containing): 2 of 3 genomes (CD1173, CLOBAR_02277)
- CD2707 (Transport protein, MFS family): 2 of 3 genomes (CD2707, CLOBAR_02221)
- nadA (Quinolinate synthetase (EC 4.1.99.-)): 2 of 3 genomes (CLOBAR_00531, CLOHIR_00157)
- nadB (L-aspartate oxidase (EC 1.4.3.16)): 2 of 3 genomes (CLOBAR_00532, CLOHIR_00158)
- nadC (Quinolinate phosphoribosyltransferase [decarboxylating] (EC 2.4.2.19)): 2 of 3 genomes (CLOBAR_00533, CLOHIR_00159)
- grdE (Glycine reductase component B beta subunit (EC 1.21.4.2) / Glycine reductase component B alpha subunit (EC 1.21.4.2)): 1 of 3 genomes (CD2354)
- CD2344 (putative transport protein): 1 of 3 genomes (CD2344)
- cat1 (Succinyl-CoA:coenzyme A transferase (EC 2.8.3.-)): 1 of 3 genomes (CD2343)
- sucD (Succinate-semialdehyde dehydrogenase, CoA-dependent): 1 of 3 genomes (CD2342)
- abfD (4-hydroxybutanoyl-CoA dehydratase (EC 4.2.1.-)): 1 of 3 genomes (CD2341)
- CD2340 (hypothetical protein): 1 of 3 genomes (CD2340)
- abfT (4-hydroxybutyrate:acetyl-CoA CoA transferase (EC 2.3.1.-)): 1 of 3 genomes (CD2339)
- 4hbd (NAD-dependent 4-hydroxybutyrate dehydrogenase (EC 1.1.1.61)): 1 of 3 genomes (CD2338)
- bcd2 (Butyryl-CoA dehydrogenase (EC 1.3.99.2)): 1 of 3 genomes (CD1054)
- etfB2 (Electron transfer flavoprotein, beta subunit): 1 of 3 genomes (CD1055)
- etfA2 (Electron transfer flavoprotein, alpha subunit): 1 of 3 genomes (CD1056)
- crt2 (3-hydroxybutyryl-CoA dehydratase (EC 4.2.1.55)): 1 of 3 genomes (CD1057)
- hbd (3-hydroxybutyryl-CoA dehydrogenase (EC 1.1.1.157)): 1 of 3 genomes (CD1058)
- thlA1 (Acetyl-CoA acetyltransferase (EC 2.3.1.9)): 1 of 3 genomes (CD1059)
- fprA (H(2)O-forming NADH oxidase (EC 1.6.3.-)): 1 of 3 genomes (CD1623)
- noxE (NADH oxidase (EC 1.6.99.3)): 1 of 3 genomes (CD2540)
- hydC (NAD-reducing Fe-hydrogenase, subunit HydC (EC 1.12.7.2)): 1 of 3 genomes (CLOBAR_00902)
- hydB (NAD-reducing Fe-hydrogenase, subunit HydB (EC 1.12.7.2)): 1 of 3 genomes (CLOBAR_00901)
- hydA (NAD-reducing Fe-hydrogenase, subunit HydA (EC 1.12.7.2)): 1 of 3 genomes (CLOBAR_00900)
- glcA (Glycolate permease): 1 of 3 genomes (CLOBAR_02282)
- lldD (L-lactate dehydrogenase): 1 of 3 genomes (CLOBAR_01995)
- phf1 (Fe-hydrogenase (EC 1.12.7.2)): 1 of 3 genomes (CLOHIR_00139)
